[125I]INSL3 (human)
Type: peptide

Targets:
1. RXFP2 [RXFP2] (agonist, full agonist; pKd 10.0; human; PMID 16051677)